Organism: Escherichia coli K-12 MG1655
Source: RegulonDB 14.5
Location: 3770243-3771744, reverse strand
Promoter sequences: the transcription start is the capital letter

Genes in order:
1. yibI (b3598): DUF3302 domain-containing protein YibI
2. yibH (b3597): inner membrane protein YibH

Transcription units:
- yibI, yibH. Weak evidence.

Operon: yibIH
